RMC1 (Homo sapiens): relations recorded in Comparative Toxicogenomics Database
This database curates links between chemicals and genes. Its gene-to-gene pairs are inferred by rule, often only because both genes are linked to the same chemical, so the cited papers may not show a direct effect.

RMC1 has its expression controlled by NOG [PMID 27188386].
RMC1 is affected by 17beta-hydroxy-17-methylestra-4,9,11-trien-3-one [PMID 17010196]; 17beta-hydroxy-5alpha-androstan-3-one [PMID 29581250]; N(alpha)-methyl-L-tryptophan [PMID 31054353]; benzo[a]pyrene [PMID 26238291]; caffeine [PMID 35688186]; cobalt dichloride [PMID 19320972, 19376846]; copper(II) sulfate [PMID 19549813]; cyclosporin A [PMID 20106945, 25562108]; dorsomorphin [PMID 27188386]; doxorubicin [PMID 29803840]; methylmercury chloride [PMID 28001369]; paracetamol [PMID 22230336, 33387578]; trichostatin A [PMID 24935251, 28542535]; urethane [PMID 28818685]; valproic acid [PMID 22083351, 23179753, 25979313, 26272509, 27188386, 28001369 and 1 more].